Participants:
- (5Z,8Z,11Z,14Z)-eicosatetraenoyl-CoA [arachidonoyl-CoA(4−)]: CHEBI:57368; formula C41H62N7O17P3S, charge -4; SMILES CCCCC/C=C\C/C=C\C/C=C\C/C=C\CCCC(=O)SCCNC(=O)CCNC(=O)[C@H](O)C(C)(C)COP(=O)([O-])OP(=O)([O-])OC[C@H]1O[C@@H](n2cnc3c(N)ncnc32)[C@H](O)[C@@H]1OP(=O)([O-])[O-]
- 1-hexadecanoyl-sn-glycero-3-phosphocholine: CHEBI:72998; formula C24H50NO7P, charge 0; SMILES CCCCCCCCCCCCCCCC(=O)OC[C@@H](O)COP(=O)([O-])OCC[N+](C)(C)C
- 1-hexadecanoyl-2-(5Z,8Z,11Z,14Z-eicosatetraenoyl)-sn-glycero-3-phosphocholine [1-palmitoyl-2-arachidonoyl-sn-glycero-3-phosphocholine]: CHEBI:73003; formula C44H80NO8P, charge 0; SMILES CCCCC/C=C\C/C=C\C/C=C\C/C=C\CCCC(=O)O[C@H](COC(=O)CCCCCCCCCCCCCCC)COP(=O)([O-])OCC[N+](C)(C)C
- CoA [coenzyme A(4−)]: CHEBI:57287; formula C21H32N7O16P3S, charge -4; SMILES CC(C)(COP(=O)([O-])OP(=O)([O-])OC[C@H]1O[C@@H](n2cnc3c(N)ncnc32)[C@H](O)[C@@H]1OP(=O)([O-])[O-])[C@@H](O)C(=O)NCCC(=O)NCCS
Reaction SMILES (left to right): CCCCC/C=C\C/C=C\C/C=C\C/C=C\CCCC(=O)SCCNC(=O)CCNC(=O)[C@H](O)C(C)(C)COP(=O)([O-])OP(=O)([O-])OC[C@H]1O[C@@H](N2C=NC3=C2N=CN=C3N)[C@H](O)[C@@H]1OP(=O)([O-])[O-].CCCCCCCCCCCCCCCC(=O)OC[C@@H](O)COP(=O)([O-])OCC[N+](C)(C)C>>CCCCC/C=C\C/C=C\C/C=C\C/C=C\CCCC(=O)O[C@H](COC(=O)CCCCCCCCCCCCCCC)COP(=O)([O-])OCC[N+](C)(C)C.CC(C)(COP(=O)([O-])OP(=O)([O-])OC[C@H]1O[C@@H](N2C=NC3=C2N=CN=C3N)[C@H](O)[C@@H]1OP(=O)([O-])[O-])[C@@H](O)C(=O)NCCC(=O)NCCS
Status: approved, chemically balanced.

Enzymes curated in Swiss-Prot (10 proteins, 7 organisms):
- Drosophila melanogaster (Fruit fly): nes, Lysophospholipid acyltransferase 5 (Q9VVX5; physiological direction left-to-right; experimental; PMID:19864461)
- Homo sapiens (Human): LPCAT3, Lysophospholipid acyltransferase 5 (Q6P1A2; physiological direction left-to-right; experimental; PMID:18195019, PMID:18772128); MBOAT7, Membrane-bound acylglycerophosphatidylinositol O-acyltransferase MBOAT7 (Q96N66; physiological direction left-to-right; experimental; PMID:18772128)
- Mus musculus (Mouse): Mboat7, Membrane-bound acylglycerophosphatidylinositol O-acyltransferase MBOAT7 (Q8CHK3; physiological direction left-to-right; by similarity); Lpcat3, Lysophospholipid acyltransferase 5 (Q91V01; physiological direction left-to-right; experimental; PMID:18287005, PMID:25898003)
- Bos taurus (Bovine): MBOAT7, Membrane-bound acylglycerophosphatidylinositol O-acyltransferase MBOAT7 (Q0VCY6; physiological direction left-to-right; by similarity); LPCAT3, Lysophospholipid acyltransferase 5 (Q3SZL3; physiological direction left-to-right; by similarity)
- Danio rerio (Zebrafish) (Brachydanio rerio): mboat7, Membrane-bound acylglycerophosphatidylinositol O-acyltransferase mboat7 (Q7SZQ0; physiological direction left-to-right; by similarity)
- Rattus norvegicus (Rat): Lpcat3, Lysophospholipid acyltransferase 5 (Q5FVN0; physiological direction left-to-right; by similarity)
- Xenopus laevis (African clawed frog): mboat7, Membrane-bound acylglycerophosphatidylinositol O-acyltransferase mboat7 (Q5U4T9; physiological direction left-to-right; by similarity)

Literature: PMID:18195019, PMID:18772128, PMID:18287005, PMID:19864461

These participants make up RHEA:35999: (5Z,8Z,11Z,14Z)-eicosatetraenoyl-CoA + 1-hexadecanoyl-sn-glycero-3-phosphocholine = 1-hexadecanoyl-2-(5Z,8Z,11Z,14Z-eicosatetraenoyl)-sn-glycero-3-phosphocholine + CoA
Gene Ontology function: GO:0047184 1-acylglycerophosphocholine O-acyltransferase activity
Specific form of: a 1-acyl-sn-glycero-3-phosphocholine + (5Z,8Z,11Z,14Z)-eicosatetraenoyl-CoA = 1-acyl-2-(5Z,8Z,11Z,14Z-eicosatetraenoyl)-sn-glycero-3-phosphocholine + CoA (RHEA:37559)
